A compound

Properties
Formula: C22H23NO6
Exact mass: 397.1525
Mol weight: 397.42
Sequence: 0 Pba  1 Mtd  2 Mte  3 Man  4 Mtn  5 Mtn
Type: PK
Organism: Streptomyces thioluteus
Gene: 0-2 aurA [UP:Q70KH8]; 3 aurB [UP:Q70KH5]; 4-5 aurC [UP:Q70KH4]

Reactions
Luteothin + 4 Reduced ferredoxin + 2 Oxygen + 4 H+ <=> this compound + 4 Oxidized ferredoxin + 3 H2O (R12324, EC 1.14.15.37)
(7R)-7-Hydroxyluteothin + 2 Reduced ferredoxin + Oxygen + 2 H+ <=> this compound + 2 Oxidized ferredoxin + 2 H2O (R12326, EC 1.14.15.37)

Classification
Lipids > PK  Polyketides > PK09 Polyether antibiotics

The compound described above: Aureothin
KEGG compound C15689
Also called: 2-Methoxy-3,5-dimethyl-6-[(2R,4Z)-4-[(2E)-2-methyl-3-(4-nitrophenyl)prop-2-en-1-ylidene]oxolan-2-yl]-4H-pyran-4-one

Cross-references
CAS: 2825-00-5
PubChem: 47205015
ChEBI: 80024
LIPIDMAPS: LMPK09000036
PDB-CCD: HQW[PDBj]
J-GLOBAL: J12.863E
